Regulon: IscR2 regulon
Species: Gluconacetobacter diazotrophicus PAl 5
Database: RegPrecise 3
Biological process: Iron-sulfur cluster biogenesis
Effector: Iron-sulfur cluster redox state
Regulator family: Rrf2
Regulator locus tag: Gdia_3308
Regulog: IscR2 - Rhodospirillales
Regulator type: Transcription factor
Regulation mode: activator (repressor)
Size: 8 genes in 1 operons
Method: comparative genomics reconstruction; positions are relative to the first gene's start codon

Regulated operons:
Operon iscR2-sufB-sufC-sufD-sufS-sufE2-sufT-sufA
  Site: AATCAGGACTGATTTGGTCCGTTAT at -77 (score 7)
  iscR2 (Gdia_3308): Iron-sulfur cluster regulator IscR
  sufB (Gdia_3309): Iron-sulfur cluster assembly protein SufB
  sufC (Gdia_3310): Iron-sulfur cluster assembly ATPase protein SufC
  sufD (Gdia_3311): Iron-sulfur (Fe-S) assembly protein SufD
  sufS (Gdia_3312): cysteine desulfurase SufS
  sufE2 (Gdia_3313): Putative iron-sulfur cluster assembly scaffold protein for SUF system, SufE2
  sufT (Gdia_3314): Iron sulfur cluster assembly protein SufT
  sufA (Gdia_3315): Iron binding protein SufA for iron-sulfur cluster assembly
